ATP-dependent RNA helicase DHX8 (gene DHX8, UniProt Q14562, HMDBP11706, locus 17q21.31); also called DEAH box protein 8, RNA helicase HRH1

Organism: Homo sapiens
EC: 3.6.4.13
Specific function: Facilitates nuclear export of spliced mRNA by releasing the RNA from the spliceosome.

Pathways
Spliceosome (map03040)

Associated metabolites
Adenosine triphosphate; Water; ADP; Phosphate

Gene Ontology
Biological process: mRNA splicing, via spliceosome
Cellular component: catalytic step 2 spliceosome
Molecular function: ATP binding; RNA binding; ATP-dependent RNA helicase activity